hypothetical protein (PA2448)

Organism: Pseudomonas aeruginosa PAO1
Specific function: hydrolase activity, acting on carbon-nitrogen (but not peptide) bonds

Gene Ontology
Function: hydrolase activity, acting on carbon-nitrogen (but not peptide) bonds